Organism: Gallus gallus (Chicken)

Member: Acyl-CoA dehydrogenase family member 11, gene ACAD11, UniProt Q5ZHT1, EC 1.3.8.8
  a long-chain 2,3-saturated fatty acyl-CoA + oxidized [electron-transfer flavoprotein] + H(+) => a long-chain (2E)-enoyl-CoA + reduced [electron-transfer flavoprotein] [RHEA:17721]
  Cofactors: FAD
  Location: Peroxisome. Mitochondrion membrane
  Evidence for the pathway: by similarity

Pathway: fatty acid beta-oxidation (lipid metabolism) in Gallus gallus (Chicken).
